Heavner2012 - Metabolic Network of S.cerevisiae (BioModels MODEL1209060000): genome-scale metabolic model of Saccharomyces cerevisiae
Publication: PMID 22663945
Heavner2012 - Metabolic Network of S.cerevisiae
This SBML representation of the yeast metabolic network is made available under the Creative Commons Attribution-Share Alike 3.0 Unported Licence (see www.creativecommons.org).
This model is described in the article:
Yeast 5 - an expanded reconstruction of the Saccharomyces cerevisiae metabolic network.
Heavner BD, Smallbone K, Barker B, Mendes P, Walker LP.
BMC Syst Biol. 2012 Jun 4;6:55.
Efforts to improve the computational reconstruction of the Saccharomyces cerevisiae biochemical reaction network and to refine the stoichiometrically constrained metabolic models that can be derived from such a reconstruction have continued since the first stoichiometrically constrained yeast genome scale metabolic model was published in 2003. Continuing this ongoing process, we have constructed an update to the Yeast Consensus Reconstruction, Yeast 5. The Yeast Consensus Reconstruction is a product of efforts to forge a community-based reconstruction emphasizing standards compliance and biochemical accuracy via evidence-based selection of reactions. It draws upon models published by a variety of independent research groups as well as information obtained from biochemical databases and primary literature. RESULTS:
Yeast 5 refines the biochemical reactions included in the reconstruction, particularly reactions involved in sphingolipid metabolism; updates gene-reaction annotations; and emphasizes the distinction between reconstruction and stoichiometrically constrained model. Although it was not a primary goal, this update also improves the accuracy of model prediction of viability and auxotrophy phenotypes and increases the number of epistatic interactions. This update maintains an emphasis on standards compliance, unambiguous metabolite naming, and computer-readable annotations available through a structured document format. Additionally, we have developed MATLAB scripts to evaluate the model's predictive accuracy and to demonstrate basic model applications such as simulating aerobic and anaerobic growth. These scripts, which provide an independent tool for evaluating the performance of various stoichiometrically constrained yeast metabolic models using flux balance analysis, are included as Additional files 1, 2 and 3. CONCLUSIONS:

The model has 1279 reactions, 2353 metabolites and 918 genes. Metabolites by compartment: cytoplasm 1061, mitochondrion 403, endoplasmic reticulum 210, cell envelope 147, extracellular 113, peroxisome 94, Golgi 75, nucleus 72, lipid particle 52, mitochondrial membrane 43, vacuole 40, vacuolar membrane 22, endoplasmic reticulum membrane 13, peroxisomal membrane 4, Golgi membrane 4.

Subsystems (reactions, genes):
- Reactions with no subsystem: 1041, 693
- Transport reactions: 238, 240